Organism: Homo sapiens

Regulation collected from pathway and interaction resources:
EGFR (Epidermal growth factor receptor) acts on [this gene product] [PhosphoSite, REACH, RLIMS-P, Sparser; PMID 29677490, 32195176, 29038421, 30234009, 30376896]
AKT1 (RAC-alpha serine/threonine-protein kinase) activates [this gene product] [SIGNOR, Wang; PMID 29038421]
CCND3+CDK6 complex inhibits [this gene product] [SIGNOR; PMID 28607489]
OGA (Protein O-GlcNAcase) activates [this gene product] [SIGNOR; PMID 26399441]
OGT (UDP-N-acetylglucosamine--peptide N-acetylglucosaminyltransferase 110 kDa subunit) inhibits [this gene product] [SIGNOR; PMID 26399441]
AR (Androgen receptor) regulates transcription of [this gene product] [HTRIdb; PMID 20610535]
KLF4 (Krueppel-like factor 4) induces transcription of [this gene product] [ExTRI, NTNU.Curated, ReMap, TRRUST, DoRothEA confidence A; PMID 21586797]
PPARG (Peroxisome proliferator-activated receptor gamma) represses transcription of [this gene product] [GOA; PMID 28467929]
ZBTB7A (Zinc finger and BTB domain-containing protein 7A) represses transcription of [this gene product] [JASPAR, TRRUST, DoRothEA confidence A; PMID 25184678]
Transcription factors without a cited paper, each regulates transcription of [this gene product]: HIF1A [HOCOMOCO, KEGG, PAZAR, DoRothEA confidence A]
hsa-miR-520a targets the mRNA of [this gene product] [miRTarBase; PMID 23389994]
Phosphorylation at Tyr64 by EGFR [PhosphoSite, REACH, RLIMS-P, Sparser; PMID 29677490, 30234009, 30376896, 32195176]
Dephosphorylation at Ser386 by PTEN [SIGNOR; PMID 29038421]
Deglycosylation at Ser540 by OGA [SIGNOR; PMID 26399441]
Glycosylation at Ser540 by OGT [SIGNOR; PMID 26399441]
Phosphorylation at Ser679 by CDK6 [SIGNOR; PMID 28607489]; CCND3 [SIGNOR; PMID 28607489]
Binding partners, no direction known: [this gene product] [DIP, HINT, IntAct; PMID 25985179, 26205495, 37622331]; WIPI2 [SPIKE; PMID 20562859]

Intercellular roles and location: intracellular

Target: PFKP
Identifier: Q01813
Protein name: ATP-dependent 6-phosphofructokinase, platelet type